Putative structural genes involved in the biosynthesis of terpenoid backbone in Anemone flaccida
Comprehensive Analysis of the Triterpenoid Saponins Biosynthetic Pathway in Anemone flaccida by Transcriptome and Proteome Profiling. Chuansong Zhan, et al. Front Plant Sci. 2016;7:1094. PMC4958654, F2

Putative structural genes involved in the biosynthesis of terpenoid backbone in Anemone flaccida. A flow diagram of biosynthetic pathway of triterpenoid in A. flaccida. The chemicals in the MVA pathway are shown in dark boxes, while green boxes are for MEP pathway. The words in blue are enzymes catalyze the reaction. The transcript numbers are shown in red brackets. Abbreviations used are: AACT, acetyl CoA C-acetyltransferase (EC 2.3.1.9); HMGS, 3-hydroxy-3-methylglutaryl CoA synthase (EC 4.1.3.5); HMGR, 3-hydroxy-3-methylglutaryl CoA reductase (EC 1.1.1.88); MK, mevalonate kinase (EC 2.7.1.36); PMK, phosphomevalonate kinase (EC 2.7.4.2); MDC, mevalonate-5-pyrophosphate decarboxylase (EC 4.1.1.33); IPPI, isopentenyl diphosphate isomerase (EC 5.3.3.2); GPPS, geranyl diphosphate synthase (EC 2.5.1.1); FPPS, farnesyl diphosphate synthase (EC 2.5.1.10); SS, squalene synthase (EC 2.5.1.21); SE, squalene epoxidase (EC 1.14.99.7); β-AS, β-amyrin synthase (EC 5.4.99.–); PDMO, cytochrome P450-dependent monooxygenases; GT, glycosyltransferases; DXPS, 1-deoxy-D-xylulose-5-phosphate synthase (EC 2.2.1.7); DXR, 1-deoxy-D-xylulose-5-phosphate reductoisomerase (EC 1.1.1.267); MCT, 2-C-methyl-D-erythritol 4-phosphate cytidylyl transferase (EC 2.7.7.60); CMK, 4-(cytidine 5’-diphospho)-2-C-methyl-D-erythritol kinase (EC 2.7.1.148); MECPS, 2-C-methyl-D-erythritol-2, 4-cyclodiphosphate synthase (EC 4.6.1.12); HDS, 4-hydroxy-3-methyl but-2-(E)-enyl diphosphate synthase (EC 1.17.7.1); HDR, 4-hydroxy-3-methyl but-2-(E)-enyl diphosphate reductase (EC 1.17.1.2).
